Organism: Homo sapiens
Source: CORUM
Cell line: HT-29 cells, treated with Smac mimetic and TNF-alpha
Purification: coimmunoprecipitation
Reference: PMID 19524512

Subunits (2):
- RIPK1 (receptor interacting serine/threonine kinase 1): Receptor-interacting serine/threonine-protein kinase 1
- RIPK3 (receptor interacting serine/threonine kinase 3): Receptor-interacting serine/threonine-protein kinase 3

Complex: RIPK1-RIPK3 complex
RIPK3 is recruited to RIPK1 to form a necrosis-inducing complex (PMID:19524512). Epstein-Barr virus (EBV) and Herpes simplex virus (HSV) have evolved mechanisms inhibiting necroptosis to overcome host antiviral defense. EBV-LMP1 protein interacts with RIPK1 and RIPK3 and disrupts the formation of the RIPK1-RIPK3 complex via inhibition of K63-linked polyubiquitination of RIPK3 (PMID:29352166). HSV-1 and -2 R1 proteins suppress necroptosis by inhibiting the interaction between RIPK1 and RIPK3 (PMID:25674983).
Synonyms: RIP1-RIP3 complex
Functions: immune response; modulation by virus of host process; negative regulation of NF-kappaB transcription factor activity; positive regulation of type I interferon production; response to tumor necrosis factor; innate immune response; defense response to virus; regulation of necroptotic process; response to dsDNA
